Organism: Homo sapiens

Regulation collected from pathway and interaction resources:
- AR (Androgen receptor) regulates transcription of [this gene product] [HTRIdb; PMID 20610535]

Intercellular roles and location: cell surface, extracellular, intracellular, ion channel, peripheral, plasma membrane, transmembrane, transporter

Target: SCN7A
Identifier: Q01118
Protein name: Sodium channel protein type 7 subunit alpha